Pathway: tRNA-queuosine biosynthesis
Organism: Novosphingobium aromaticivorans (strain ATCC 700278 / DSM 12444 / CCUG 56034 / CIP 105152 / NBRC 16084 / F199)

Class: tRNA modification

Member: S-adenosylmethionine:tRNA ribosyltransferase-isomerase, gene queA (Saro_2250), UniProt Q2G636, EC 2.4.99.17
  7-aminomethyl-7-carbaguanosine(34) in tRNA + S-adenosyl-L-methionine = epoxyqueuosine(34) in tRNA + adenine + L-methionine + 2 H(+) [RHEA:32155]
  Location: Cytoplasm
  Function: Transfers and isomerizes the ribose moiety from AdoMet to the 7-aminomethyl group of 7-deazaguanine (preQ1-tRNA) to give epoxyqueuosine (oQ-tRNA).
  Evidence for the pathway: by sequence model
Member: NADPH-dependent 7-cyano-7-deazaguanine reductase, gene queF (Saro_2551), UniProt Q2G586, EC 1.7.1.13
  7-aminomethyl-7-carbaguanine + 2 NADP(+) = 7-cyano-7-carbaguanine + 2 NADPH + 3 H(+) [RHEA:13409]
  Location: Cytoplasm
  Function: Catalyzes the NADPH-dependent reduction of 7-cyano-7-deazaguanine (preQ0) to 7-aminomethyl-7-deazaguanine (preQ1).
  Evidence for the pathway: by sequence model
Member: Queuine tRNA-ribosyltransferase, gene tgt (Saro_2247), UniProt Q2G639, EC 2.4.2.29
  7-aminomethyl-7-carbaguanine + guanosine(34) in tRNA = 7-aminomethyl-7-carbaguanosine(34) in tRNA + guanine [RHEA:24104]
  Cofactors: Zn(2+)
  Evidence for the pathway: by sequence model
